Noncoding RNAs in cancer lipid metabolism
The role of noncoding RNAs in cancer lipid metabolism. Ye Wang, et al. Front Oncol. 2022;12:1026257. PMC9704363, F6

(A) miRNA-195 inhibits pancreatic cancer cell proliferation and invasion by regulating the FASN/Wnt signaling pathway; (B) miRNA induces the cleavage and degradation of target mRNA through base pairing with the 3′ untranslated region (3′ UTR) of mRNA. The result is that the protein expression products of target mRNA and the malignant behavior of tumors are inhibited.

Candidate Homo sapiens genes, from OCR of the figure and alias matching: FASN, ACLY, HMGCR, ACSL1, ACSL4, SQLE, GLS, MIR4310
